Rex regulon
Streptococcus equi subsp. zooepidemicus MGCS10565, RegPrecise 3

Biological process: Energy metabolism
Effector: NADH
Regulator family: Rex
Regulator locus tag: Sez_1050
Regulog: Rex - Streptococcaceae
Regulator type: Transcription factor
Regulation mode: repressor
Size: 13 genes in 11 operons
Method: comparative genomics reconstruction; positions are relative to the first gene's start codon

Regulated operons:
Operon adhE
  Sites: TTGAAAAAAACATCACAA at -112 (score 5); TTGTGAAATGATTTACAA at -89 (score 5.4); TTGTGAAACTTTTAACAA at -34 (score 5.5)
  adhE (Sez_0043): Alcohol dehydrogenase (EC 1.1.1.1), Fe-dependent; Acetaldehyde dehydrogenase (EC 1.2.1.10)
Operon adhB1
  Site: TTGTGAAAAAGTATACAA at -80 (score 5.1)
  adhB1 (Sez_0046): Alcohol dehydrogenase (EC 1.1.1.1), Zn-dependent
Operon pncB-nadE
  Site: ATGGTATAATAATAACAA at -39 (score 4.3)
  pncB (Sez_1574): Nicotinate phosphoribosyltransferase (EC 2.4.2.11)
  nadE (Sez_1573): NAD synthetase (EC 6.3.1.5)
Operon pgk
  Site: TTGTGAAATAGTTAATTT at -96 (score 4.3)
  pgk (Sez_0272): Phosphoglycerate kinase (EC 2.7.2.3)
Operon rex-guaA
  Site: TAGTTGCATATTTCACAA at -31 (score 4.4)
  rex (Sez_1050): Redox-sensitive transcriptional regulator Rex, Rex family
  guaA (Sez_1051): Glutamine amidotransferase
Operon tpi
  Site: TTGTGAAAATATTACTAA at -97 (score 5)
  tpi (Sez_1321): Triosephosphate isomerase (EC 5.3.1.1)
Operon noxE
  Site: TTGTGAAATGAGGAACAT at -81 (score 4.3)
  noxE (Sez_1023): NADH oxidase (EC 1.6.99.3)
Operon ldh
  Site: ATGACAAAGACATTACAA at -79 (score 3.9)
  ldh (Sez_1022): L-lactate dehydrogenase (EC 1.1.1.27)
Operon ahpC
  Site: TTGTGACTAAATTCACAT at -134 (score 5)
  ahpC (Sez_0137): Alkyl hydroperoxide reductase protein C (EC 1.11.1.15)
Operon forT
  Site: TTGTGAATATACTAACAA at -2 (score 5.1)
  forT (Sez_0639): Formate/nitrite family of transporters
Operon eno
  Site: TTGTGGTATTATTAACAT at -52 (score 4.8)
  eno (Sez_0774): Enolase (EC 4.2.1.11)
